Complex: Beta-2 adrenergic receptor
Species: Homo sapiens
Database: CORUM
Synonyms: ADRB2 homodimer
Functions: G protein-coupled receptor signaling pathway; adrenergic receptor signaling pathway
Drugs: Nadolol, penbutolol, pindolol, propranolol, and timolol are non-selective first generation beta-blockers (PMID: 31809852). Carteolol, carvedilol, and labetalol are non-selective third generation beta-blockers (PMID: 31809852). Metipranolol and levobunolol are non-cardio-selective beta-adrenoceptor antagonists (PMID: 2883990). Bupranolol is a beta1- and beta2-blocking drug with some intrinsic sympathomimetic and local anesthetic activity (PMID: 3951800). Sotalol, timolol, propranolol, and carvedilol are nonselective beta-blockers (PMID: 37885367). The inotropic activity of dobutamine has previously been attributed to selective stimulation of myocardial beta 1-adrenoceptors. However, recent studies from a number of laboratories indicate that the mechanism of action of dobutamine is substantially more complex. Dobutamine has the capacity to stimulate beta 1-, beta 2-, and alpha 1-adrenoceptors in the cardiovascular system at doses that approximate those used clinically. It has recently been suggested that the inotropic activity of dobutamine results from combined beta 1- and alpha 1-adrenoceptor stimulation in the myocardium, and that this activity could explain, at least in part, the inotropic selectivity of the compound (PMID: 3310640). Epinephrine and norepinephrine are non-selective adrenic receptor agonists, their actions result from the activation of nine different adrenoreceptors (PMID: 30740663). L-threo-3,4-dihydroxyphenylserine (L-DOPS, droxidopa) is a synthetic catecholamino acid. When taken orally, L-DOPS is converted to the sympathetic neurotransmitter, norepinephrine (NE), via decarboxylation catalyzed by L-aromatic-amino-acid decarboxylase (LAAAD) (PMID: 17214596). Isoprenaline is a non-selective beta-receptor agonist, lacking alpha-agonist effect (PMID: 27919274). Salbutamol, formoterol, ritodrine, salmeterol, terbutaline, and tulobuterol are beta2-specific agonists (PMID: 20590599). Bitolterol is a beta-adrenoceptor agonist which is hydrolysed to colterol by tissue esterases present at high concentrations in the lung. Animal studies indicate that bitolterol has significant beta2-selectivity (PMID: 3278878). Ephedrine is a beta2-agonist (PMID: 16750469). Levosalbutamol is a chirally pure beta2-adrenoceptor agonist developed from racemic salbutamol (PMID: 18031154). The beta2-adrenoceptor agonist bronchodilators terbutaline and orciprenaline are also weak alpha1-adrenoceptor antagonists (PMID: 32592771). The beta1 and beta2 antagonists pindolol and oxprenolol are agonists of the beta3 adrenoreceptor (PMID: 1309479). The short-acting beta2 adrenergic drugs most frequently used include albuterol, pirbuterol, and levalbuterol (PMID: 17594727). Reproterol (a selective beta2-adrenoceptor agonist with a theophylline moiety) exerts anti-inflammatory actions through inhibition of cyclic AMP (cAMP) PDE activity (PMID: 15219266). Indacaterol is an inhaled beta2-adrenoceptor agonist with a 24-h duration of action (PMID: 16434564). Indacaterol, olodaterol, vilanterol, and carmoterol are called ultra long-acting beta2-adrenoceptor agonists (PMID: 21232045). Arformoterol (R,R-formoterol) is a single isomer form of the beta2-adrenoceptor agonist formoterol. This isomer contains two chiral centres developed as an inhaled preparation for the treatment of respiratory disorders (PMID: 14725487).
Cell line: HEK293 cells
Purification: bioluminescence resonance energy transfer
Reference: PMID 17363375

Subunits (1):
- ADRB2 (adrenoceptor beta 2): Beta-2 adrenergic receptor; 2 copies
